A compound

Properties
- Formula: C6H10N6O
- Exact mass: 182.0916
- Mol weight: 182.18

Name of this compound: Dacarbazine
KEGG compound C06936

Comment
- Same as: D00288

Cross-references
- CAS: 4342-03-4
- PubChem: 9152
- ChEBI: 4305
